# membrane fusion protein
KEGG ortholog K13408
Symbol: cvaA, mchE, raxA

## Pathways
- Plant-pathogen interaction (map04626)

## Functional classification
- KEGG Orthology (KO) > Brite Hierarchies > Protein families: signaling and cellular processes > Transporters
- KEGG Orthology (KO) > Brite Hierarchies > Protein families: signaling and cellular processes > Secretion system
- Transporters > Other transporters > Accessory factors involved in transport
- Secretion system > Type I secretion system > RaxAB-RaxC type I secretion system protein

## Genes in model organisms
- Pseudomonas aeruginosa PAO1: PA4142

## Cross-references
- COG: COG0845
- TC: 8.A.1 3.A.1.112.12 3.A.1.112.13

## References
- da Silva FG et al. Bacterial genes involved in type I secretion and sulfation are required to elicit the rice Xa21-mediated innate immune response. Mol Plant Microbe Interact 17:593-601 (2004) doi:10.1094/MPMI.2004.17.6.593
- Gilson L et al. Genetic analysis of an MDR-like export system: the secretion of colicin V. EMBO J 9:3875-84 (1990) PMID:2249654
